Pathway: tricarboxylic acid cycle
Organism: Saccharomyces cerevisiae (strain ATCC 204508 / S288c) (Baker's yeast)

Class: Carbohydrate metabolism

Member: Succinate dehydrogenase [ubiquinone] cytochrome b subunit, mitochondrial, gene SDH3 (YKL141W), UniProt P33421
  Cofactors: heme
  Location: Mitochondrion inner membrane; Multi-pass membrane protein
  Function: Membrane-anchoring mono-heme cytochrome b subunit of succinate dehydrogenase (SDH) that is involved in system II of the mitochondrial electron transport chain and is responsible for transferring electrons from succinate to ubiquinone (coenzyme Q). SDH3 and SDH4 form the membrane dimer that anchors the catalytic dimer formed by SDH1 and SDH2 to the matrix surface of the mitochondrial inner membrane. Electrons originating from the catalytic dimer enter the membrane dimer for ubiquinone reduction.
Member: Succinate dehydrogenase [ubiquinone] cytochrome b small subunit, mitochondrial, gene SDH4 (YDR178W), UniProt P37298
  Location: Mitochondrion inner membrane; Multi-pass membrane protein
  Function: Membrane-anchoring subunit of succinate dehydrogenase (SDH) that is involved in system II of the mitochondrial electron transport chain and is responsible for transferring electrons from succinate to ubiquinone (coenzyme Q). SDH3 and SDH4 form the membrane dimer that anchors the catalytic dimer formed by SDH1 and SDH2 to the matrix surface of the mitochondrial inner membrane. Electrons originating from the catalytic dimer enter the membrane dimer for ubiquinone reduction.

Sub-pathway: isocitrate from oxaloacetate
Step 1 of 2: Citrate synthase, mitochondrial, gene CIT1 (YNR001C), UniProt P00890, EC 2.3.3.1
  oxaloacetate + acetyl-CoA + H2O = citrate + CoA + H(+) [RHEA:16845] PMID:17570335, PMID:28076776
  Regulation: Phosphorylation at Ser-462 inhibits catalytic activity. Dephosphorylation at Ser-462 by PTC7 enhances catalytic activity.
  Location: Mitochondrion matrix
  Evidence for the pathway: curator inference
Step 1 of 2: Citrate synthase, peroxisomal, gene CIT2 (YCR005C), UniProt P08679, EC 2.3.3.16
  oxaloacetate + acetyl-CoA + H2O = citrate + CoA + H(+) [RHEA:16845] PMID:3023912
  Location: Cytoplasm. Peroxisome
  Evidence for the pathway: experimental (PMID:3023912)
Step 1 of 2: Citrate synthase 3, mitochondrial, gene CIT3 (YPR001W), UniProt P43635, EC 2.3.3.1
  oxaloacetate + acetyl-CoA + H2O = citrate + CoA + H(+) [RHEA:16845] PMID:17570335
  Location: Mitochondrion
  Function: Dual specificity mitochondrial citrate and methylcitrate synthase with similar catalytic efficiency with both acetyl-CoA and propionyl-CoA.
  Evidence for the pathway: curator inference
Step 2 of 2: Aconitate hydratase, mitochondrial, gene ACO1 (YLR304C), UniProt P19414, EC 4.2.1.3
  citrate = D-threo-isocitrate [RHEA:10336] PMID:1972545
  Cofactors: [4Fe-4S] cluster
  Regulation: Subject to catabolite regulation.
  Location: Mitochondrion. Cytoplasm
  Evidence for the pathway: experimental (PMID:1972545)

Sub-pathway: succinate from succinyl-CoA (ligase route)
Step 1 of 1: Succinate--CoA ligase [ADP-forming] subunit alpha, mitochondrial, gene LSC1 (YOR142W), UniProt P53598, EC 6.2.1.5
  succinate + ATP + CoA = succinyl-CoA + ADP + phosphate [RHEA:17661] PMID:9874242
  Location: Mitochondrion
  Function: Succinyl-CoA synthetase functions in the citric acid cycle (TCA), coupling the hydrolysis of succinyl-CoA to the synthesis of ATP and thus represents the only step of substrate-level phosphorylation in the TCA (PubMed:9874242). The alpha subunit of the enzyme binds the substrates coenzyme A and phosphate, while succinate binding and nucleotide specificity is provided by the beta subunit (By similarity).
  Evidence for the pathway: curator inference (PMID:9874242)
Step 1 of 1: Succinate--CoA ligase [ADP-forming] subunit beta, mitochondrial, gene LSC2 (YGR244C), UniProt P53312, EC 6.2.1.5
  succinate + ATP + CoA = succinyl-CoA + ADP + phosphate [RHEA:17661] PMID:9874242
  Cofactors: Mg(2+)
  Location: Mitochondrion
  Function: Succinyl-CoA synthetase functions in the citric acid cycle (TCA), coupling the hydrolysis of succinyl-CoA to the synthesis of ATP and thus represents the only step of substrate-level phosphorylation in the TCA (PubMed:9874242). The beta subunit provides nucleotide specificity of the enzyme and binds the substrate succinate, while the binding sites for coenzyme A and phosphate are found in the alpha subunit (By similarity).
  Evidence for the pathway: curator inference (PMID:9874242)

Sub-pathway: fumarate from succinate (eukaryal route)
Step 1 of 1: Succinate dehydrogenase [ubiquinone] flavoprotein subunit, mitochondrial, gene SDH1 (YKL148C), UniProt Q00711, EC 1.3.5.1
  a quinone + succinate = fumarate + a quinol [RHEA:40523]
  Cofactors: FAD
  Location: Mitochondrion inner membrane; Peripheral membrane protein; Matrix side
  Evidence for the pathway: by similarity
Step 1 of 1: Succinate dehydrogenase [ubiquinone] iron-sulfur subunit, mitochondrial, gene SDH2 (YLL041C), UniProt P21801, EC 1.3.5.1
  a quinone + succinate = fumarate + a quinol [RHEA:40523]
  Cofactors: [2Fe-2S] cluster, [3Fe-4S] cluster, [4Fe-4S] cluster
  Location: Mitochondrion inner membrane; Peripheral membrane protein; Matrix side
Step 1 of 1: Succinate dehydrogenase [ubiquinone] flavoprotein subunit 2, mitochondrial, gene YJL045W, UniProt P47052, EC 1.3.5.1
  a quinone + succinate = fumarate + a quinol [RHEA:40523]
  Cofactors: FAD
  Location: Mitochondrion inner membrane; Peripheral membrane protein; Matrix side
  Evidence for the pathway: by similarity

Sub-pathway: (S)-malate from fumarate
Step 1 of 1: Fumarate hydratase, mitochondrial, gene FUM1 (YPL262W), UniProt P08417, EC 4.2.1.2
  (S)-malate <=> fumarate + H2O [RHEA:12460] PMID:11585823, PMID:20231875, PMID:3040736
  Location: Mitochondrion matrix. Cytoplasm. Nucleus
  Function: Catalyzes the reversible stereospecific interconversion of fumarate to L-malate (PubMed:11585823, PubMed:1587456, PubMed:20231875, PubMed:3040736). In mitochondrion, catalyzes the hydration of fumarate to L-malate in the tricarboxylic acid (TCA) cycle to facilitate a transition step in the production of energy in the form of NADH (PubMed:1587456, PubMed:20231875). In cytoplasm and nucleus, involved in DNA repair in response to DNA damage: following DNA double-strand breaks (DSBs), translocates from the cytosol to the nucleus and promotes DNA repair by catalyzing the dehydration of L-malate to fumarate (PubMed:20231875).
  Evidence for the pathway: experimental (PMID:20231875)
